MNXR104571: Alpha-N-acetylgalactosaminide alpha-2,6-sialyltransferase 3

Reaction: CMP + GD1a (homo sapiens) = CMP-N-acetyl-beta-neuraminate + GM1b (homo sapiens)
Not balanced or not checked.
Compounds:
- CMP (MNXM1103302; chebi:60377), C9H12N3O8P, charge -2, SMILES NC1=NC(=O)N([C@@H]2O[C@H](COP(=O)([O-])[O-])[C@@H](O)[C@H]2O)C=C1
- GD1a (homo sapiens) (MNXM11644; biggM:gd1alpha_hs)
- CMP-N-acetyl-beta-neuraminate (MNXM1103953; chebi:57812), C20H29N4O16P, charge -2, SMILES CC(=O)N[C@H]1[C@H]([C@H](O)[C@H](O)CO)O[C@](OP(=O)([O-])OC[C@H]2O[C@@H](N3C=CC(N)=NC3=O)[C@H](O)[C@@H]2O)(C(=O)[O-])C[C@@H]1O
- GM1b (homo sapiens) (MNXM1104485; biggM:gm1b_hs), C56H95N3O31*, charge -1, SMILES [*]C(=O)N[C@@H](CO[C@@H]1O[C@H](CO)[C@@H](O[C@@H]2O[C@H](CO)[C@H](O[C@@H]3O[C@H](CO)[C@H](O)[C@H](O[C@@H]4O[C@H](CO)[C@H](O)[C@H](O[C@]5(C(=O)[O-])C[C@H](O)[C@@H](NC(C)=O)[C@H]([C@H](O)[C@H](O)CO)O5)[C@H]4O)[C@H]3NC(C)=O)[C@H](O)[C@H]2O)[C@H](O)[C@H]1O)[C@H](O)/C=C/CCCCCCCCCCCCC

The same reaction in each source database:
- BiGG ST6GALNAC31 (Alpha-N-acetylgalactosaminide alpha-2,6-sialyltransferase 3): H+ + CMP C9H12N3O8P + GD1a (homo sapiens) = CMP-N-acetylneuraminate + GM1b (homo sapiens)
